The Fungal Inheritance of Cortical ER protein 2 (ICE2) Family (TC 8.A.169)

Transporter Classification Database family. Class 8: Accessory Factors Involved in Transport; subclass 8.A: Auxiliary transport proteins. 11 transport systems.

8.A.169.1.1  Inheritance of cortical ER protein 2, ICE2, of 491 aas and 10 - 12 TMSs. It may be involved in septin rign assembly during yeast budding, but may also play a role in ER and Zn2+ homeostasis. ICE2 may also play roles in post-translation targeting of proteins to various membranes including the nuclear membrane. Its copy number (~660) in log phase growth is known (Ghaemmaghami et al. 2003). In addition to ICE2, Spa2p-Shs1p interactions may play an important role in cytokinesis (Mino et al. 1998). Fungal Ice2p is in the same superfamily as SERINCs (Alli-Balogun and Levine 2021). Ice2p is an integral endoplasmic reticulum (ER) membrane protein. Ice2p has also been reported to be involved in an ER metabolic branch-point that regulates the flux of lipid either to be stored in lipid droplets or to be used as membrane components, but it may act as a tether that physically bridges the ER at contact sites with both lipid droplets and the plasma membrane via a long loop on the protein's cytoplasmic face that contains multiple predicted amphipathic helices. Diverse members of the fungal Ice2 family have 10 TMSs, which places the long loop on the exofacial face of Ice2p, where it cannot form inter-organelle bridges. It is a full-length homolog of SERINC (serine incorporator), a family of proteins with 10 TMSs found universally in eukaryotes. SERINCs are potent restriction factors for HIV and other viruses in animals (Alli-Balogun and Levine 2021).
Example: ICE2 of Saccharomyces cerevisiae
Protein: ICE2 (P40499) - Protein ICE2 - Saccharomyces cerevisiae (strain ATCC 204508 / S288c) (Baker's yeast) - 12 TMS

8.A.169.1.2  ICE2 homolog of 426 aas and 10 TMSs in a probabe 3 + 4 + 3 TMS arrangement.
Example: ICE2 of Rhodotorula toruloides
Protein: M7WU50 - ICE2 family protein - Rhodosporidium toruloides (strain NP11) (Yeast) - 9 TMS

8.A.169.1.3  Uncharacterized protein of 418 aas and 10 probable TMSs in a 3 + 4 + 3 TMS arrangement.
Example: UP of Cryptococcus wingfieldii
Protein: XP_019029551.1 - hypothetical protein L198_06329 - Cryptococcus wingfieldii CBS 7118 - 8 TMS

8.A.169.1.4  Uncharacterized protein of 741 aas and ~ 11 TMSs. It is related to ICE2 - an integral ER membrane protein with type-III transmembrane domains.
Example: UP of Melanopsichium pennsylvanicum
Protein: CDI51009 - CDI51009.1 conserved hypothetical protein - Melanopsichium pennsylvanicum 4 - 11 TMS

8.A.169.1.5  Uncharacterized protein of 404 aas and 9 - 11 TMSs.
Example: UP of Diversispora epigaea
Protein: RHZ52891 - RHZ52891.1 hypothetical protein Glove_456g27 - Diversispora epigaea - 9 TMS

8.A.169.1.6  Uncharacterized protein of 439 aas and ~ 10 TMSs. This protein may be distantly related to members of the NhaC family (TC# 2.A.35), and therefore may be a secondary carrier. If so, family ICE2 may move to TC subclass 2.A.
Example: UP of Dimargaris cristalligena
Protein: RKP36971 - RKP36971.1 hypothetical protein BJ085DRAFT_34286 - Dimargaris cristalligena - 9 TMS

8.A.169.1.7  Uncharacterized protein of 410 aas and ~11 TMSs, in a possible 7 + 2 + 2 TMS arrangement.
Example: UP of Gryganskiella cystojenkinii
Protein: KAG0047268 - KAG0047268.1 hypothetical protein BGZ83_007655 - Gryganskiella cystojenkinii - 8 TMS

8.A.169.1.8  Uncharacterized protein of 380 aas and 10 TMSs.
Example: UP of Paramicrosporidium saccamoebae
Protein: PJF19746 - PJF19746.1 hypothetical protein PSACC_00399 - Paramicrosporidium saccamoebae - 10 TMS

8.A.169.1.9  Uncharacterized protein with a large N-terminal hydrophilic domain, annotated as a glutamine amidotransferase domain, followed by a hydrophobic domain of 8 TMSs in an apparent 4 + 3 + 1 TMS arrangement. Only the transmembrane domains shows sequence similarity with other members of 8.A.169.
Example: UP of Lentinula edodes (shiitake mushroom)
Protein: GAW06118 - GAW06118.1 glutamine amidotransferase - Lentinula edodes - 6 TMS

8.A.169.1.10  Uncharacterized protein of 682 aas and 11 or 12 TMSs in a 4 or 5 + 3 + 1 + 1 + 2 TMS arrangement.
Example: UP of Saccharomycodes ludwigii
Protein: SSD60863 - SSD60863.1 uncharacterized protein SCODWIG_02624 - Saccharomycodes ludwigii - 12 TMS

8.A.169.1.11  Uncharacterized protein of 417 aas and ~ 9 TMSs.
Example: UP of Chaetomium globosum
Protein: XP_001229202 - XP_001229202.1 hypothetical protein CHGG_02686 - Chaetomium globosum CBS 148.51 - 5 TMS